Possible mechanism of miR-519d overexpression in HCC
microRNA-519d Induces Autophagy and Apoptosis of Human Hepatocellular Carcinoma Cells Through Activation of the AMPK Signaling Pathway via Rab10. Yi-Jie Zhang, et al. Cancer Manag Res. 2020;12:2589-2602. PMC7167370, F8

The possible mechanism of miR-519d overexpression in HCC. Overexpressed miR-519d suppresses Rab10 expression to inhibit the phosphorylation of AMPK and mTOR expression, thus enhancing cell apoptosis-related genes (Bax, Bcl-2 and p53), and autophagy-related genes (Beclin1 and Atg5).Abbreviations: miR-519d, microRNA-519d; HCC, hepatocellular carcinoma.

Possible Homo sapiens genes, matched automatically to the figure's text: BAX, RAB10, MTOR, ATG5
Possible Mus musculus genes, matched automatically to the figure's text: Bax, Rab10, Mtor, Atg5
